4,6-Dichloro-3-methyl-cis-1,2-dihydroxycyclohexa-3,5-diene (cpd19567) in ModelSEED biochemistry

formula C7H8Cl2O2, charge 0, mass 194.0; SMILES CC1=C(Cl)C=C(Cl)[C@H](O)[C@@H]1O; InChIKey VDFGOHREQMFVSY-RQJHMYQMSA-N

KEGG C18301

Formed in:
- NADH + O2 + H+ + 2,4-Dichlorotoluene => NAD + 4,6-Dichloro-3-methyl-cis-1,2-dihydroxycyclohexa-3,5-diene (rxn16063, EC 1.14.12.-)
Consumed in:
- NAD + 4,6-Dichloro-3-methyl-cis-1,2-dihydroxycyclohexa-3,5-diene => NADH + H+ + 4,6-Dichloro-3-methylcatechol (rxn16075, EC 1.3.1.-)